MNXR107040: beta-D-glucose:oxygen 1-oxidoreductase

Reaction: beta-D-glucose + O2 = D-glucono-1,5-lactone + H2O2
Mass and charge balanced.
Compounds:
- beta-D-glucose (MNXM1364060; chebi:15903), C6H12O6, charge 0, SMILES OC[C@H]1O[C@@H](O)[C@H](O)[C@@H](O)[C@@H]1O
- O2 (MNXM735438; chebi:15379), O2, charge 0, SMILES O=O
- D-glucono-1,5-lactone (MNXM1369177; chebi:16217), C6H10O6, charge 0, SMILES O=C1O[C@H](CO)[C@@H](O)[C@H](O)[C@H]1O
- H2O2 (MNXM732620; chebi:16240), H2O2, charge 0, SMILES [H]OO[H]
EC numbers: 1.1.3.4 (glucose oxidase); 1.1.3.5 (hexose oxidase)

The same reaction in each source database:
- KEGG R01522 (beta-D-glucose:oxygen 1-oxidoreductase): beta-D-Glucose + Oxygen <=> D-Glucono-1,5-lactone + Hydrogen peroxide
- MetaCyc GLUCOSE-OXIDASE-RXN: dioxygen + beta-D-glucopyranose => D-glucono-1,5-lactone + hydrogen peroxide
- Rhea 11428: beta-D-glucose + O2 = D-glucono-1,5-lactone + H2O2
- SABIO-RK 1691: O2 + beta-D-Glucose = H2O2 + D-Glucono-1,5-lactone
- ModelSEED rxn01110 (beta-D-Glucose:oxygen 1-oxidoreductase; D-hexose:oxygen 1-oxidoreductase; R01522; hexose oxidase): O2 + beta-D-Glucose = H2O2 + Gluconolactone
